# small nucleolar RNA SNR45
KEGG ortholog K14873
Symbol: SNR45

[Genes in model organisms]
Saccharomyces cerevisiae (budding yeast): SNR45
